Reaction: H(+) + O2 + NADPH + omega-(Methylthio)alkyl-glucosinolate = NADP(+) + omega-(Methylsulfinyl)alkyl-glucosinolate + H2O
Mass and charge balanced.

The same reaction in each source database:
- KEGG: omega-(Methylthio)alkyl-glucosinolate + NADPH + H+ + Oxygen <=> omega-(Methylsulfinyl)alkyl-glucosinolate + NADP+ + H2O

Names: omega-(methylthio)alkyl-glucosinolate,NADPH:oxygen S-oxidoreductase; aliphatic glucosinolate S-oxygenase
EC numbers: 1.14.13.237 (aliphatic glucosinolate S-oxygenase)
Source identifiers: KEGG R11804
MetaNetX MNXR163497
